Pathway figure: The pathway from diet to neuroinflammation through gut dysbiosis Treg = regulatory T cell; Th = T helper; LPS = lipopolysaccharide; BBB = blood–brain barrier
Paper: Diet, Gut Microbiota, and Vitamins D + A in Multiple Sclerosis. Paolo Riccio, et al. Neurotherapeutics. 2018 Jan;15(1):75-91. PMC5794694, F2
